Mechanism of EMT induction derived from signaling network analysis validated in the mouse model
Network biology elucidates metastatic colon cancer mechanisms. Inna Kuperstein, et al. Cell Cycle. 2015 Jul 18;14(14):2189-2190. PMC4614380, Figure 1

Mechanism of EMT induction derived from signaling network analysis validated in the mouse model. In Wild type EMT program is inhibited at the level of Notch and EMT genes by microRNAs activated by p53 family. Notch↑/p53↓ results in EMT genes induction, stabilised by WNT pathway. Phenotypes observed in single and double mutants: Notch↑ proliferative adenomas; p53↓ vulnerable to cancer; Notch↑/p53↓ proliferate, EMT, metastasize.

Text mining of the figure suggests these Homo sapiens genes: WNT2, WNT7A, NOTCH3, NOTCH1, WNT10A, WNT5B, WNT3A, NOTCH2, NOTCH4, WNT10B, WNT4, WNT1, WNT7B, WNT3, WNT5A, WNT6, WNT11, WNT8A, WNT8B, TP53, WNT2B, WNT9A, WNT9B, WNT16, TP73
